# TWIST1
Type: protein
Organism: Homo sapiens
Identifier: Q15672
Protein name: Twist-related protein 1

Targets:
TWIST1 down-regulates CSNK2A1 (indirect). PMID 22975381
TWIST1 destabilizes hsa-miR-200a-3p (microRNA) by post transcriptional regulation. PMID 20473948
TWIST1 destabilizes hsa-miR-200c-3p (microRNA) by post transcriptional regulation. PMID 20473948
TWIST1 destabilizes hsa-mir-200b-3p (microRNA) by post transcriptional regulation. PMID 20473948
TWIST1 destabilizes mir-205 (non-coding RNA) by post transcriptional regulation. PMID 20473948
TWIST1 increases the expression of AKR1C2 by transcriptional regulation (indirect). PMID 19051271
TWIST1 increases the expression of ATM by transcriptional regulation (indirect). PMID 19051271
TWIST1 increases the expression of CD44 by transcriptional regulation (indirect). PMID 17487558
TWIST1 increases the expression of CDH2 by transcriptional regulation. PMID 16585154
TWIST1 increases the expression of CTPS1 by transcriptional regulation (indirect). PMID 19051271
TWIST1 increases the expression of FAP by transcriptional regulation (indirect). PMID 20646316
TWIST1 increases the expression of FN1 by transcriptional regulation. PMID 20646316, PMID 30591455
TWIST1 increases the expression of FOS by transcriptional regulation (indirect). PMID 19051271
TWIST1 increases the expression of GDF15 by transcriptional regulation (indirect). PMID 19051271
TWIST1 increases the expression of HGF by transcriptional regulation (indirect). PMID 20646316
TWIST1 increases the expression of ICAM1 by transcriptional regulation (indirect). PMID 17487558
TWIST1 increases the expression of ITGB1 by transcriptional regulation (indirect). PMID 17487558
TWIST1 increases the expression of MMP2 by transcriptional regulation (indirect). PMID 20646316
TWIST1 increases the expression of NR2F1 by transcriptional regulation (indirect). PMID 19051271
TWIST1 increases the expression of SNAI2 by transcriptional regulation (indirect). PMID 20646316
TWIST1 increases the expression of VIM by transcriptional regulation. PMID 34638469
TWIST1 increases the expression of mir-10b (microRNA) by transcriptional regulation (indirect). PMID 23132946
TWIST1 represses the expression of CDH1 by transcriptional regulation. PMID 15311212
TWIST1 represses the expression of F2R by transcriptional regulation (indirect). PMID 19051271
TWIST1 represses the expression of ILK by transcriptional regulation (indirect). PMID 19051271
TWIST1 represses the expression of MYB by transcriptional regulation (indirect). PMID 19051271
TWIST1 represses the expression of NF1 by transcriptional regulation (indirect). PMID 19051271
TWIST1 represses the expression of PFDN4 by transcriptional regulation (indirect). PMID 19051271
TWIST1 represses the expression of RAP1A by transcriptional regulation (indirect). PMID 19051271
TWIST1 represses the expression of RBL2 by transcriptional regulation (indirect). PMID 19051271
TWIST1 represses the expression of RUNX2 by transcriptional regulation (indirect). PMID 21931630
TWIST1 represses the expression of SRPX by transcriptional regulation (indirect). PMID 19051271